GAN (gigaxonin)
Signalling relations curated in SPIKE. Organism: Homo sapiens.

- Interacts with: SFN [PMID 15778465]; UBA1 (Y2H) [PMID 16227972, 17145710]; ATG16L1 (IP) [PMID 20562859]; MAP1B (Y2H) [PMID 17145710]; TBCB (Y2H) [PMID 16303566, 17145710]